Arginase Signalling as a Key Player in Chronic Wound Pathophysiology and Healing
Arginase Signalling as a Key Player in Chronic Wound Pathophysiology and Healing. Denis C. Szondi, et al. Front Mol Biosci. 2021;8:773866. PMC8589187, F1

Overview of L-arginine metabolism. Simplified diagram summarising the ARG pathways, together with polyamine and collagen synthesis. The NOS branch of the ARG pathways is highlighted in green, polyamine production in orange and collagen production in yellow. L-arginine is an AA that can be derived either from diet or from recycled L-citrulline deriving from glutamate, glutamine or proline. L-arginine can be metabolised by ARG1 during the urea cycle, L-ornithine and urea being its breakdown products. L-ornithine, in turn, can be the precursor of several molecular events including the synthesis of L-proline via OAT, the synthesis of the polyamine putrescine via ODC, and the production of L-citrulline via OCT. L-proline represents a key collagen building block. Putrescine, together with its downstream products spermidine and spermine, make up the reversible polyamine pathway that contributes to cell proliferation. An important rate-limiting enzyme of the polyamine pathway is AMD1. L-arginine is also a secretagogue for growth hormone (GH), which contributes to cell proliferation via IGF-1-dependent polyamine pathway enhancement. Finally, L-arginine can be metabolised by NOS, the reaction products being NO and L-citrulline. Enzymes are highlighted in red. Abbreviations: AA, amino acid; AdoMet, S-Adenosyl methionine; AMD1, AdoMet decarboxylase; ASL, argininosuccinate lyase; ASS, argininosuccinate synthase; dcAdoMet, decarboxylated AdoMet; GH, growth hormone; IGF-1, insulin-like growth factor 1; MTA, 5′-methylthioadenosine; NO, nitric oxide; NOS, nitric oxide synthase; OAT, ornithine aminotransferase; OAZ, ornithine decarboxylase antizyme; OCT, ornithine carbamoyl transferase; ODC, ornithine decarboxylase; P5C, L-∆1-pyrroline-5-carboxylate; P5CR, P5C reductase; PAO, polyamine oxidase; PRL, prolactin; SM, spermine synthase; SMO, spermine oxidase; SRM, spermidine synthase; SSAT, spermidine ⁄ spermine N1 -acetyltransferase.

Possible Homo sapiens genes, matched automatically to the figure's text: PRL, IGF1, ASL, OAT, PSC, AMD1, SRM, SMO
Possible Mus musculus genes, matched automatically to the figure's text: Gh, Prl, Asl, Oat, Amd1, Srm, Smo
